Ortholog: ankyrin repeat and SOCS box protein 4
KEGG ortholog K10326
Symbol: ASB4

Functional classification
- KEGG Orthology (KO) > Brite Hierarchies > Protein families: genetic information processing > Ubiquitin system
- Ubiquitin system > Ubiquitin ligases (E3) > Multi subunit type E3 > Cul5 complex > Target recognizing subunit

Genes in model organisms
- Homo sapiens (human): ASB4
- Mus musculus (house mouse): Asb4
- Rattus norvegicus (rat): Asb4
- Danio rerio (zebrafish): asb4

References
- Ferguson JE 3rd et al. ASB4 is a hydroxylation substrate of FIH and promotes vascular differentiation via an oxygen-dependent mechanism. Mol Cell Biol 27:6407-19 (2007) doi:10.1128/MCB.00511-07
